MNXR204091: reaction in the MetaNetX namespace

Reaction: PMF (MNXM01) [side 1] + 4-Aminobenzoyl-(beta)-alanine (MNXM151120) [side 1] = PMF (MNXM01) [side 2] + 4-Aminobenzoyl-(beta)-alanine (MNXM151120) [side 2]
Mass and charge balanced. Transport between compartments.
Compounds:
- PMF (MNXM01; mnx:PMF), H, charge 1, SMILES [H+]
- 4-Aminobenzoyl-(beta)-alanine (MNXM151120; chebi:174044), C10H12N2O3, charge 0, SMILES NC1=CC=C(C(=O)NCCC(=O)O)C=C1

The same reaction in each source database:
- VMH ABZ_ALA_Bt2r: h [extracellular] + 4-Aminobenzoyl-Beta-Alanine [extracellular] => h [cytosol] + 4-Aminobenzoyl-Beta-Alanine [cytosol]
- VMH ABZ_ALA_Bt2rpp: h [periplasm] + 4-Aminobenzoyl-Beta-Alanine [periplasm] => h [cytosol] + 4-Aminobenzoyl-Beta-Alanine [cytosol]
